irge1 (ZFIN:ZDB-GENE-051209-1)
Organism: Danio rerio
Type: Gene Ontology causal activity model

Annotated activities:
- ZDB-GENE-051209-1 has GTP binding [sequence similarity: PMID 16277747]
- ZDB-GENE-051209-1 has GTPase activity [sequence similarity: PMID 16277747]